MNXR188311: B-ketoacyl synthetase (Iso-C17:1)

Reaction: 6 malonyl-CoA (MNXM1106093) + 3-methylbutanoyl-CoA (MNXM1363975) + 11 NADPH (MNXM738702) = 6 CO2 (MNXM13) + 11 NADP(+) (MNXM5) + 7 CoA (MNXM727276) + Fatty acid (Iso-C17:1) (MNXM8602) + 5 H2O (WATER)
Not balanced or not checked.
Compounds:
- malonyl-CoA (MNXM1106093; chebi:57384), C24H33N7O19P3S, charge -5, SMILES CC(C)(COP(=O)([O-])OP(=O)([O-])OC[C@H]1O[C@@H](N2C=NC3=C2N=CN=C3N)[C@H](O)[C@@H]1OP(=O)([O-])[O-])[C@@H](O)C(=O)NCCC(=O)NCCSC(=O)CC(=O)[O-]
- 3-methylbutanoyl-CoA (MNXM1363975; chebi:57345), C26H40N7O17P3S, charge -4, SMILES CC(C)CC(=O)SCCNC(=O)CCNC(=O)[C@H](O)C(C)(C)COP(=O)([O-])OP(=O)([O-])OC[C@H]1O[C@@H](N2C=NC3=C2N=CN=C3N)[C@H](O)[C@@H]1OP(=O)([O-])[O-]
- NADPH (MNXM738702; chebi:57783), C21H26N7O17P3, charge -4, SMILES NC(=O)C1=CN([C@@H]2O[C@H](COP(=O)([O-])OP(=O)([O-])OC[C@H]3O[C@@H](N4C=NC5=C4N=CN=C5N)[C@H](OP(=O)([O-])[O-])[C@@H]3O)[C@@H](O)[C@H]2O)C=CC1
- CO2 (MNXM13; chebi:16526), CO2, charge 0, SMILES O=C=O
- NADP(+) (MNXM5; chebi:58349), C21H25N7O17P3, charge -3, SMILES NC(=O)C1=CC=C[N+]([C@@H]2O[C@H](COP(=O)([O-])OP(=O)([O-])OC[C@H]3O[C@@H](N4C=NC5=C4N=CN=C5N)[C@H](OP(=O)([O-])[O-])[C@@H]3O)[C@@H](O)[C@H]2O)=C1
- CoA (MNXM727276; chebi:57287), C21H32N7O16P3S, charge -4, SMILES CC(C)(COP(=O)([O-])OP(=O)([O-])OC[C@H]1O[C@@H](N2C=NC3=C2N=CN=C3N)[C@H](O)[C@@H]1OP(=O)([O-])[O-])[C@@H](O)C(=O)NCCC(=O)NCCS
- Fatty acid (Iso-C17:1) (MNXM8602; biggM:fa9)
- H2O (WATER; mnx:WATER), H2O, charge 0, SMILES [H]O[H]
EC numbers: 2.3.1.41 (beta-ketoacyl-[acyl-carrier-protein] synthase I)

The same reaction in each source database:
- BiGG KAS9 (B-ketoacyl synthetase (Iso-C17:1)): 6 CO2 CO2 + 7 Coenzyme A + 5 H2O H2O + 11 Nicotinamide adenine dinucleotide phosphate + Fatty acid (Iso-C17:1) = 16 H+ + 6 Malonyl CoA C24H33N7O19P3S + 11 Nicotinamide adenine dinucleotide phosphate - reduced + Isovaleryl-CoA
- ModelSEED rxn10038 (b-ketoacyl synthetase (Iso-C17:1); KAS9): 11 NADPH + 16 H+ + 6 Malonyl-CoA + Isovaleryl-CoA = 5 H2O + 11 NADP + 7 CoA + 6 CO2 + Fatty acid (Iso-C17:1)
